Reaction: a cis,cis-delta13,31-3-hydroxy C50:2-[acp] (MNXM11021) = a trans-delta2-cis,cis-delta13,31-C50:3-[acp] (MNXM13108) + H2O (WATER)
Mass and charge balanced.

The same reaction in each source database:
- MetaCyc: a cis,cis-delta13,31-3-hydroxy C50:2-[acp] => a trans-delta2-cis,cis-delta13,31-C50:3-[acp] + H2O
- ModelSEED: a cis,cis-delta13,31-3-hydroxyC50:2-[acp] = H2O + a trans-delta2-cis,cis-delta13,31-C50:3-[acp]

Names: cis,cis-delta13,31-3-hydroxyC50:2-[acyl-carrier protein] dehydratase; RXN1G-1081.c
EC numbers: 4.2.1.M2
Source identifiers: MetaCyc RXN1G-1081, ModelSEED rxn26538
MetaNetX MNXR123460
